SynGO synapse annotation of Synj1
GO-CAM causal activity model. Organism: Mus musculus.
Rationale: The authors generate synaptojanin 1 knock out (KO) mice. Previous studies had established that synaptojanin is a lipid phosphatase dephosphorylating PtdIns(4,5)P2 to PtdIns(4)P. PtdIns(4,5)P2 interacts with numerous components required for coating of clathrin coated vesicles (CCVs). The KO mice display an accumulation of CCVs in the presynaptic nerve terminal (fig 3) and recovery from synaptic depression following a strong stimulation (10Hz for 200 sec), an indication of SV recycling is strongly reduced in the KO mice. 19/6/2017 Pim - Justifcation for selected term by expert: "When synaptojanin is null the presynaptic nerve terminal accumulates CCVs (fig 3A/C/D). This not seen in the wt animals (fig 3B) and in fact one almost never observes CCVs in nerve terminals under wt conditions. This is because the clathrin coats are rapidly removed. This observation is entirely consistent with the fact that synaptojanin dephosphorylates PtdIns(4,5)P2 and this PtdIns species is required for the clathrin coating of CCVs. The inference is that if the CCVs can not uncoat, then the SVs can not rejoin the SV functional pool.". Experimental description: From abstract, "We report here that synaptojanin 1-deficient mice exhibit neurological defects and die shortly after birth".
Gene products: Synj1

Annotated activities:
1. activity of Synj1 [PMID 10535736]
   part of: synaptic vesicle uncoating (occurs in Schaffer collateral - CA1 synapse) [PMID 10535736]